Complex: CAPRIN1-G3BP1, stress granules assembly regulating complex
Organism: Homo sapiens
Complex Portal accession: CPX-21432
Also called: G3BP1-GPIP137 complex; G3BP1-M11S1 complex; G3BP1-RNG105 complex; G3BP1-GPIAP1 complex; G3BP-CAPRIN1 complex
Assembly: Heterodimer

Complex promotes stress granule (SG) formation, a process key to regulating gene expression during cellular stress. Colocalizes in cytoplasmic RNA granules on microtubules and when overexpressed, promotes SG assembly through RNA binding and induction of EIF2A (Q9BY44) phosphorylation. Polyadenylated mRNAs, eukaryotic initiation factors (eIFs), and RNA-binding proteins (RBPs) can localize into stress granules in response to a variety of stress-related stimuli leading to the accumulation of translationally stalled mRNA, and dysregulation in mRNA translation plays an important role in the pathogenesis of several neurodevelopmental diseases.

Properties: G3BP1 contains an RNA-binding domain comprising an RNA-recognition motif and multiple RGG motifs, which interact with 40S ribosomal subunits and are required for SG formation, as well as an N-terminal NTF2-like domain that binds an evolutionarily conserved 29-residue peptide motif at the beginning of CAPRIN1’s N-terminal HR-2 domain. CAPRIN1’s C-terminal RNA-binding domain is required for the induction of SGs and for its entry into them. CAPRIN1 and USP10 (Q14694) bind to the same hydrophobic pocket on G3BP1’s NTF2-like domain in a mutually exclusive manner, exerting antagonistic effects on SGs; the USP10-G3BP1 (CPX-26721) interaction inhibits SG formation, illustrating a “yin-and-yang” regulatory mechanism in SG assembly.

Gene Ontology: cytoplasmic stress granule (GO:0010494); positive regulation of stress granule assembly (GO:0062029); RNA binding (GO:0003723); membraneless organelle assembly (GO:0140694)

Components:
- G3BP1 (Ras GTPase-activating protein-binding protein 1, UniProt Q13283), 1 copy
- CAPRIN1 (Caprin-1, UniProt Q14444), 1 copy

EC: 3.6.4.13, 3.6.4.12
Rhea reactions: RHEA:13065
PDB structures: 6TA7, 8TH7, 7XHG
hu.MAP: huMAP3_04258.1
Evidence: physical interaction evidence used in manual assertion (ECO:0000353); intact:EBI-30811405
References: PMID 17210633, PMID 38492217, PMID 36279435, PMID 34901782, PMID 27022092